1-deoxy-D-xylulose 5-phosphate biosynthesis in Alkalilimnicola ehrlichii (strain ATCC BAA-1101 / DSM 17681 / MLHE-1)

Class: Metabolic intermediate biosynthesis

Sub-pathway: 1-deoxy-D-xylulose 5-phosphate from D-glyceraldehyde 3-phosphate and pyruvate
Step 1 of 1: 1-deoxy-D-xylulose-5-phosphate synthase, gene dxs (Mlg_1381), UniProt Q0A8V7, EC 2.2.1.7
  D-glyceraldehyde 3-phosphate + pyruvate + H(+) = 1-deoxy-D-xylulose 5-phosphate + CO2 [RHEA:12605]
  Cofactors: Mg(2+), thiamine diphosphate
  Evidence for the pathway: by sequence model
